Relations of Homo sapiens AANAT in Recon X, through Pathway Commons
These relations were computed from reaction records, so a cited paper may support only one of the underlying steps.

AANAT catalyses a step that follows the step catalysed by AACS [PMID 8661026, 10843999, 12623130]; ACAT2 [PMID 8661026, 10722724, 13084583, 15733928]; ACLY [PMID 1371749, 2295639, 8661026, 10722724, 13084583, 22102020 and 6 more]; ACOT12 [PMID 238571, 2901103, 8661026, 10843999, 14086739]; ACSS2 [PMID 8661026, 10722724, 10843999, 12623130, 13084583]; CHAT [PMID 8661026, 10861222]; FASN [PMID 8661026, 11756679, 15507492]; MLYCD [PMID 8661026, 10455107, 10722724, 13084583]; SLC22A1 [PMID 8661026, 12883891]; SLC22A2 [PMID 8661026, 12883891]; SLC33A1 [PMID 8661026, 12739170]; SLC6A4 [PMID 7681602, 8661026, 10722724, 12719981, 17506858, 17726476].
AANAT catalyses a step that precedes the step catalysed by AACS [PMID 7061490, 8661026, 10722724, 10843999, 12623130, 13084583 and 2 more]; ACAT2 [PMID 8661026, 10722724, 13084583, 15733928]; ACLY [PMID 1371749, 2295639, 8661026, 10722724, 13084583, 22102020 and 6 more]; ACOT12 [PMID 238571, 2901103, 8661026, 10843999, 14086739]; ACOT6 [PMID 8661026, 9153233, 10092594, 10578051, 10817395, 10944470 and 5 more]; ACP2 [PMID 3741411, 6884990, 8661026, 10884298, 12239217, 12543708 and 1 more]; ACP3 [PMID 3741411, 6884990, 8661026, 10884298, 12239217, 12543708 and 1 more]; ACP5 [PMID 3741411, 6884990, 8661026, 10884298, 12239217, 12543708 and 1 more]; ACP6 [PMID 3741411, 6884990, 8661026, 10884298, 12239217, 12543708 and 1 more]; ACSBG2 [PMID 8661026, 10722724, 10954726, 12975357, 13084583, 16371355 and 2 more]; ACSL1 [PMID 1531127, 8661026, 10548543, 10722724, 13084583, 15292367 and 2 more]; ACSL3 [PMID 1531127, 8661026, 10548543, 10722724, 11889465, 12525535 and 6 more]; ACSL4 [PMID 8661026, 11889465, 12525535, 15292367, 18003621, 28193492]; ACSL5 [PMID 1531127, 8661026, 10548543, 17379924, 17681178]; ACSS2 [PMID 8661026, 10722724, 10843999, 12623130, 13084583]; ALDH1A3 [PMID 6884990, 8661026, 12810727]; ALDH3A1 [PMID 6884990, 8661026, 10722724, 12810727, 13084583]; ALDH3B1 [PMID 6884990, 8661026, 10722724, 12810727, 13084583]; ALDH3B2 [PMID 6884990, 8661026, 10722724, 12810727, 13084583]; ALPG [PMID 3741411, 6884990, 8661026, 10884298, 12239217, 12543708 and 1 more]; ALPI [PMID 3741411, 6884990, 8661026, 10884298, 12239217, 12543708 and 1 more]; ALPL [PMID 3741411, 6884990, 8661026, 10884298, 12239217, 12543708 and 1 more]; ALPP [PMID 3741411, 6884990, 8661026, 10884298, 12239217, 12543708 and 1 more]; ASMT [PMID 7989373, 8397829, 8661026, 10722724, 20688166]; BAAT [PMID 8661026, 9153233, 10092594, 10578051, 10817395, 10884298 and 7 more].
AANAT catalyses a step that precedes the step catalysed by CHAT [PMID 8661026, 10861222]; CPT1A [PMID 44, 3955080, 7551818, 7977144, 8214594, 8491807 and 32 more]; CPT1B [PMID 44, 3955080, 7551818, 7977144, 8214594, 8491807 and 32 more]; CPT1C [PMID 44, 3955080, 7551818, 7977144, 8214594, 8491807 and 31 more]; CPT2 [PMID 44, 1528846, 3955080, 7551818, 7977144, 8214594 and 32 more]; ENPP1 [PMID 3741411, 6884990, 8661026, 10884298, 12239217, 12543708 and 1 more]; FASN [PMID 8661026, 11756679, 15507492]; GLYCTK [PMID 4561013, 8661026, 12815048]; GPD2 [PMID 1924964, 2009071, 2884217, 7341659, 8661026, 10843999]; IDH1 [PMID 1735445, 1988962, 2355017, 6361812, 7892212, 8661026]; IDH2 [PMID 1735445, 1988962, 2355017, 6361812, 7892212, 8661026]; LEFTY1 [PMID 438652, 6173037, 8661026, 10749848, 10884298, 15026425]; NUDT12 [PMID 3741411, 6884990, 8661026, 10884298, 12239217, 12543708 and 1 more]; PYCR1 [PMID 438652, 6173037, 8661026, 10749848, 10884298, 15026425]; PYCR2 [PMID 438652, 6173037, 8661026, 10749848, 10884298, 15026425]; PYCR3 [PMID 438652, 6173037, 8661026, 10749848, 10884298, 15026425]; SLC25A16 [PMID 8661026, 11158296, 14598172, 17242360, 32234503]; SLC27A2 [PMID 8661026, 10198260, 10479480, 10722724, 10749848, 11591435 and 8 more]; SLC27A3 [PMID 8661026, 16357361, 16868315, 17495600, 17901542]; SLC27A4 [PMID 9, 2009, 8661026, 10518211, 10722724, 12856180 and 7 more]; SLC27A5 [PMID 8661026, 10479480, 10722724, 10749848, 11980911, 13084583 and 4 more]; SLC27A6 [PMID 8661026, 16357361, 16868315, 17495600, 17901542].
AANAT controls consumption of acetyl-CoA(4-) [PMID 8661026, 10722724, 13084583]; serotonin(1+) [PMID 8661026, 10722724].
AANAT controls production of N-acetylserotonin [PMID 8661026, 10722724]; coenzyme A(4-) [PMID 8661026, 10722724, 13084583].